Organism: Homo sapiens
Source: CollecTRI2
Regulator class: candidate transcription cofactor
Content: signed links from curated resources and from text mining of abstracts (ExTRI2); counts in brackets are statements of an increase or a decrease

Activated targets (4):
- EHMT2 (euchromatic histone lysine methyltransferase 2): ExTRI2; PMID 32416090
- CDCA3 (cell division cycle associated 3): ExTRI2 (2 up, 0 down); PMID 35775376
- MCM7 (minichromosome maintenance complex component 7): ExTRI2; PMID 29285216
- LMNB1 (lamin B1): ExTRI2; PMID 21659336

Repressed targets (4):
- CASP3 (caspase 3): ExTRI2; PMID 33416073
- CDH1 (cadherin 1): ExTRI2; PMID 32416090
- CDKN1A (cyclin dependent kinase inhibitor 1A): ExTRI2; PMID 33782407
- ZNF570 (zinc finger protein 570): ExTRI2; PMID 26921073

Targets with no sign in the literature, given a positive sign by the database's default rules (4):
- MCM4 (minichromosome maintenance complex component 4): ExTRI2; PMID 22887995
- UBE2S (ubiquitin conjugating enzyme E2 S): ExTRI2; PMID 25969425
- TIMM13 (translocase of inner mitochondrial membrane 13): ExTRI2; PMID 9171082
- LAMP1 (lysosome associated membrane protein 1): ExTRI2; PMID 25969425

Regulator: LMNB2 (lamin B2)
